Organism: Caulobacterales
Source: RegPrecise 3
Regulator type: RNA regulatory element
Genomes: Caulobacter crescentus CB15 (3 genes); Caulobacter sp. K31 (9 genes); Phenylobacterium zucineum HLK1 (3 genes); Caulobacter segnis ATCC 21756 (13 genes)

Regulated gene orthologs, most conserved first:
- btuB (Outer membrane vitamin B12 receptor BtuB): 4 of 4 genomes (CC1750, Caul_2735, PHZ_c1918, Cseg_1992)
- btuF (Vitamin B12 ABC transporter, B12-binding component BtuF): 3 of 4 genomes (Caul_2738, PHZ_c1916, Cseg_1994)
- metE (5-methyltetrahydropteroyltriglutamate--homocysteine methyltransferase (EC 2.1.1.14)): 2 of 4 genomes (CC0482, Cseg_1810)
- cbiP (Cobyric acid synthase): 2 of 4 genomes (CC1751, Cseg_1998)
- cobD (L-threonine 3-O-phosphate decarboxylase (EC 4.1.1.81)): 2 of 4 genomes (Caul_2736, Cseg_1993)
- btuR (Cob(I)alamin adenosyltransferase (EC 2.5.1.17)): 2 of 4 genomes (Caul_2737, Cseg_1584)
- btuC (Vitamin B12 ABC transporter, permease component BtuC): 2 of 4 genomes (Caul_2739, Cseg_1995)
- btuD (Vitamin B12 ABC transporter, ATPase component BtuD): 2 of 4 genomes (Caul_2740, Cseg_1996)
- cbiB (Adenosylcobinamide-phosphate synthase): 2 of 4 genomes (Caul_2741, Cseg_1997)
- cobT (Nicotinate-nucleotide--dimethylbenzimidazole phosphoribosyltransferase (EC 2.4.2.21)): 2 of 4 genomes (Caul_2742, Cseg_1999)
- cobS (cobalamin 5'-phosphate synthase): 2 of 4 genomes (Caul_2743, Cseg_2000)
- cfrX (hypothetical protein): 1 of 4 genomes (Cseg_1585)
- Cseg_1811 (hypothetical protein): 1 of 4 genomes (Cseg_1811)

Regulog: Cobalamin - Caulobacterales
Biological process: Cobalamin biosynthesis
Effector: Adenosylcobalamin
Regulator family: RF00174
